Pathway figure: The proposed biosynthetic pathway for fluorometabolites identified from Streptomyces sp
Paper: An unusual metal-bound 4-fluorothreonine transaldolase from Streptomyces sp. MA37 catalyses promiscuous transaldol reactions. Linrui Wu, et al. Appl Microbiol Biotechnol. 2020;104(9):3885-3896. PMC7162832, F1

Caption: a The proposed biosynthetic pathway for fluorometabolites identified from Streptomyces sp. MA37, 4-fluorothreonine (4-FT) (1), fluoroacetate (4-FAd) (2) and FHPA (3). b A proposed model of the chemical pathway from L-threonine (L-Thr) 6 and fluoroacetaldehyde (FAd) 4 to generate 1 and acetaldehyde (Ad) 5. The SHMT (S) domain is indicated in blue blocks, and the aldolase domain (A) is indicated as green blocks
